PKM
Organism: Homo sapiens

Complexes listed under this subunit:
- HT_SC_Cluster276: PKM, PKLR [Compleat]
- SREBP-1a-PKM2 complex: PKM, SREBF1 [CORUM; PMID 29514980]
- PKM2 pyruvate kinase complex (dimer): PKM x4 [ComplexPortal, PDB; PMID 23576436, 14755292, 22922757, 24508027; PDB:3bjt, PDB:6gg4, PDB:6nu1, PDB:4fxj, PDB:3bjf, PDB:4jpg, PDB:4wj8, PDB:4b2d]